Cholecalciferol
Oncorhynchus mykiss, Comparative Toxicogenomics Database, MeSH D002762

Interactions in context:
- [Vitamin A co-treated with Cholecalciferol co-treated with Vitamin E co-treated with Ascorbic Acid] inhibits the reaction [[cyhalothrin co-treated with chlorantranilipole] results in increased expression of AFP protein] (PMID 36813254)
- [Vitamin A co-treated with Cholecalciferol co-treated with Vitamin E co-treated with Ascorbic Acid] inhibits the reaction [[cyhalothrin co-treated with chlorantranilipole] results in increased expression of BCL2 protein] (PMID 36813254)
- [Vitamin A co-treated with Cholecalciferol co-treated with Vitamin E co-treated with Ascorbic Acid] inhibits the reaction [[cyhalothrin co-treated with chlorantranilipole] results in decreased expression of CDH1 protein] (PMID 36813254)
- [Vitamin A co-treated with Cholecalciferol co-treated with Vitamin E co-treated with Ascorbic Acid] inhibits the reaction [[cyhalothrin co-treated with chlorantranilipole] results in increased activity of GPT protein] (PMID 36813254)
- [Vitamin A co-treated with Cholecalciferol co-treated with Vitamin E co-treated with Ascorbic Acid] inhibits the reaction [[cyhalothrin co-treated with chlorantranilipole] results in increased expression of MKI67 protein] (PMID 36813254)
- [Vitamin A co-treated with Cholecalciferol co-treated with Vitamin E co-treated with Ascorbic Acid] inhibits the reaction [[cyhalothrin co-treated with chlorantranilipole] results in increased expression of TP53 protein] (PMID 36813254)

Effects on cell and tissue processes:
- [Vitamin A co-treated with Cholecalciferol co-treated with Vitamin E co-treated with Ascorbic Acid] inhibits the reaction [[cyhalothrin co-treated with chlorantranilipole] results in increased alkaline phosphatase activity], in Plasma (PMID 36813254)
- [Vitamin A co-treated with Cholecalciferol co-treated with Vitamin E co-treated with Ascorbic Acid] inhibits the reaction [[[cyhalothrin co-treated with chlorantranilipole] affects cholesterol metabolic process] which results in increased abundance of Cholesterol], in Plasma (PMID 36813254)
- [Vitamin A co-treated with Cholecalciferol co-treated with Vitamin E co-treated with Ascorbic Acid] inhibits the reaction [[[cyhalothrin co-treated with chlorantranilipole] affects cholesterol metabolic process] which results in increased abundance of Cholesterol, HDL], in Plasma (PMID 36813254)
- [Vitamin A co-treated with Cholecalciferol co-treated with Vitamin E co-treated with Ascorbic Acid] inhibits the reaction [[cyhalothrin co-treated with chlorantranilipole] results in increased collagen fibril organization], in Liver (PMID 36813254)
- [Vitamin A co-treated with Cholecalciferol co-treated with Vitamin E co-treated with Ascorbic Acid] inhibits the reaction [[[cyhalothrin co-treated with chlorantranilipole] affects glycogen metabolic process] which results in decreased abundance of Glycogen], in Hepatocytes (PMID 36813254)
- [Vitamin A co-treated with Cholecalciferol co-treated with Vitamin E co-treated with Ascorbic Acid] inhibits the reaction [[cyhalothrin co-treated with chlorantranilipole] results in increased leukocyte migration involved in inflammatory response], in Liver (PMID 36813254)
